Set: TIWARI_4X2_BOTH-PLATFORM_UP
Species: Arabidopsis thaliana
Database: PlantGSEA
Description: Up-4x2-List of genes that are upregulated or downregulated in both the platforms. (Table S3 PubmedID:20406451)
Collection: Literature

Genes (300):
SAUR36, NAC2, AT5G15180, AT5G46300, AT5G59305, AT2G39710, AT5G55620, SEN1, AT2G37130, CYP711A1, NCED9, AT5G10800, NF-YB6, AT1G07050, AtS40-3, AT4G38550, DMR6, DMP2, ROP1, PRX52, AT1G75880, UGT76B1, APS2, AT3G52480, SOT7,
AT5G41400, GH3.17, KAT3, AT1G11210, AT1G55760, PR4, MES9, AT5G37730, CYP71B9, AT1G65500, AT1G78460, AT5G58570, AT3G11930, ACC2, AT3G62650, CYP76G1, AT5G39520, AT4G11410, NUDT17, AT1G47610, AT1G71910, XERO1, DES1, PDLP6, AT3G61490,
AT3G01570, PELPK1, AT4G23050, AT1G78450, AT2G01060, AT4G15420, STR16, AT1G52800, AT1G80170, CEN2, JMJD5, KAN3, PLDGAMMA2, PEI1, CYP71B2, GLP6, AT4G01610, AT3G14520, AT4G34630, ML2, PANK2, CYTC6A, CYSD2, ATH1, AT5G41660,
AT4G22790, AT2G39400, GLYI7, ACO1, AT5G47160, SIP3, AT5G05250, MYB55, AT1G58110, RL2, AT1G23205, CYP83B1, AT5G59845, KT2/3, MES10, AT3G08670, VPS2.3, LRL1, AT1G52810, SBTI1.1, UTR3, COL5, RAP2.1, PGL1, AT3G14780,
AT5G45840, AT1G72910, PP2-A13, AT3G22940, MEE55, UGT74F2, CYP81D1, RGLG3, AT1G59660, UGT88A1, PIP1;5, SUS2, AT1G75620, STR18, AT4G00670, AT2G39210, TPS03, EXL4, CYP706A1, AT1G14890, ZFP2, WRKY45, AT5G56370, ERD3, AT5G63180,
MP, OCT1, AT3G63210, UGE5, PP2-B15, AT5G01870, AT2G47670, AT2G03980, FLS3, AT1G08900, AT5G27010, AMI1, RLK, AT2G39980, RGP4, DSEL, AT3G14280, AT1G78995, TRM28, AT1G33590, AT5G20790, AT5G43830, NHL1, RPB5D, DOX1,
AT2G05540, LBO1, XTH12, AT2G01090, PAP17, AT3G14760, RHA2A, AT5G61370, AT2G48020, LPR1, AT4G08580, AT2G05910, ESP, AT5G17700, DHNAT2, AT5G37290, AT1G20490, AT2G21820, AT5G17760, AT1G21920, AT4G12280, AT2G42270, AT3G15110, NAP, SWEET12,
AT5G57785, AT1G64130, AT1G80180, AT2G21560, AT2G36710, KCS18, AT4G32340, QQS, AT1G10050, THA2, AT1G25230, AT1G02590, AT4G36520, PSRP6, AT3G11180, AT3G50990, PIP2;4, UMAMIT33, HIS1-3, AGO10, AT1G02060, AT3G21690, CYP71B3, AT5G46780, AT5G05110,
SCPL13, AT5G20580, AT3G13672, AT3G15720, CYP89A9, SCPL7, AT1G12010, APRL7, PMT5, MPK12, THI2.2, AT4G29735, DI19, AT4G28030, AT5G62360, LAC5, AT1G36060, AT4G04180, AT1G26800, CYP706A4, HB40, AT4G10955, CYP705A4, AT2G37750, AT4G26220,
MAP70-5, CYP71B23, AT5G25840, CLO4, GRP3S, CIPK17, AT2G34840, AT1G80440, PAO5, AT2G46690, RNS3, AT5G27410, AT5G48290, AT3G50620, AT4G12290, AT3G19660, AT3G01210, WNK1, UMAMIT27, ESM1, AT1G70680, AT3G03870, LUL1, AT5G56380, AUX1,
EFE, NPH3, AT3G62040, ASD1, AT5G39890, GAE2, GLYI4, AT1G19900, AT1G52700, BFN1, SVR1, AT1G09900, CYP706A2, SOS4, AT4G28240, AT5G10770, AT2G36970, AT5G62150, NAC019, AT4G27450, AT4G33810, AAP6, FZR3, CXXS1, AT3G10910,
C/VIF1, OFP18, AT5G22310, AT3G14750, AT1G71691, AT4G23680, CIPK1, AT4G27250, SAG13, ZFHD1, AT1G23120, AT2G35820, NRT1.7, ENDO3, AT4G23670, BAM3, TI1, AT1G22180, AT2G32790, ERS, FUS3, AT5G44380, AT4G14270, AT4G19430, AT4G04460
